A biosynthetic gene cluster
Organism: Pseudomonas chlororaphis (NCBI taxon 587753)
Biosynthetic class: other
Locus: EU188755.1
Annotation: completeness unknown, quality questionable.

Genes, in cluster order
- prnA (ABW69174.1): PrnA. predicted role: biosynthetic, additional; domains Trp_halogenase, DAO
- prnB (ABW69175.1): PrnB. predicted role: biosynthetic; domains prnB
- prnC (ABW69176.1): PrnC. predicted role: biosynthetic, additional; domains Trp_halogenase
- prnD (ABW69177.1): PrnD

References: PMID 19889032

This cluster makes pyrrolnitrin (MIBiG BGC0000924).

Compounds
- pyrrolnitrin: C10H6Cl2N2O2, 255.9806 Da; SMILES ClC1=CNC=C1C1=CC=CC(Cl)=C1N(=O)=O; bioactivity: antibacterial, antifungal; database ids npatlas:NPA018752, pubchem:13916